CPSF3
Type: protein
Organism: Homo sapiens
Identifier: Q9UKF6
Protein name: Cleavage and polyadenylation specificity factor subunit 3

Targets:
1. CPSF3 up-regulates mRNA_polyadenylation (phenotype) (indirect). PMID 30507380
2. CPSF3 is a component of CPSF complex (complex). PMID 19224921